microRNA: hsa-miR-6863
Species: Homo sapiens
Database: miRTarBase
Content: experimentally tested microRNA to target interactions; genes are those of the organism named

Weak evidence from HITS-CLIP, PMID 19536157 (2):
LINC02908, THOC5

Weak evidence from PAR-CLIP, PMID 20371350 (1):
TNRC6B

Weak evidence from PAR-CLIP, PMID 21572407 (1):
- BRIX1 (biogenesis of ribosomes BRX1)

Weak evidence from PAR-CLIP, PMID 22012620 (2):
AKNA, ATP6V0E2

Weak evidence from PAR-CLIP, PMID 23446348 (2):
PABPN1 SLC16A13

Weak evidence from PAR-CLIP, PMID 23592263 (3):
- RRM1 (ribonucleotide reductase catalytic subunit M1)
- LIMD2 (LIM domain containing 2)
- ZBTB7A (zinc finger and BTB domain containing 7A)

Weak evidence from PAR-CLIP, PMID 24398324 (2):
MORC4, POGZ

Weak evidence from PAR-CLIP, PMID 26701625 (3):
PTK7, TGOLN2, THSD4

Weak evidence from PAR-CLIP, PMID 27292025 (2):
RPA1, ZCCHC14
